A drug

Efficacy
Pharmaceutic aid (ointment base, oleaginous), Protectant (topical)

The drug described above: Petrolatum, white (USP)
KEGG drug D05304
Also called: White petrolatum (JP19); Moroline (TN)

Classification
Therapeutic category of drugs in Japan > 7  Agents not mainly for therapeutic purpose > 71  Dispensing medicines > 712  Ointment bases > 7121  Oil bases
Classification of Japanese OTC drugs > Agents for integumentary system > 55 Chilblain and chap remedies
Risk category of Japanese OTC drugs > Third-class OTC drugs > Inorganic and organic chemicals > Vaseline
Drugs listed in the Japanese Pharmacopoeia > Chemicals

Comment
Component of White oinment, Absorptive ointment, Duratears ointment (TN), Lacri-Lube NP (TN), Refresh PM (TN), Hydrophilic petrolatum, Vusion (TN)
Therapeutic category: 7121
Product: D05304<JP>
Product (mixture): D05239<JP> D05332<JP> D05354<JP>

Cross-references
CAS: 8009-03-8
PubChem: 17398273
